Pathway figure: The impact of ketone body metabolism on brain handling of glutamate
Paper: The Ketogenic Diet and Brain Metabolism of Amino Acids: Relationship to the Anticonvulsant Effect. Marc Yudkoff, et al. Annu Rev Nutr. ;27:415-430. PMC4237068, F2

Caption: The impact of ketone body metabolism on brain handling of glutamate. Under basal conditions, glucose is the sole fuel of brain metabolism (upper half of figure). Glucose is converted to pyruvate via glycolysis, and pyruvate is converted to acetyl-CoA, which enters the tricarboxylic acid cycle. Glutamic acid is formed via transamination of α-ketoglutarate with aspartate. When an individual consumes a ketogenic diet and blood levels of 3-OH-butyrate and acetoacetate increase, the brain will consume these compounds as well as glucose (lower half of figure). Unlike glucose, the metabolism of which yields energy during conversion to pyruvate and lactate via glycolysis, the ketone bodies must be converted to acetyl-CoA, which is metabolized via citrate synthetase (acetyl-CoA + oxaloacetate → citrate + CoA), thereby diminishing the availability of oxaloacetate for transamination of glutamate to aspartate. More glutamate is then available to the glutamate decarboxylase pathway for the synthesis of GABA in GABA-ergic neurons. In addition, in ketosis there is increased blood acetate (or acetylcarnitine). Astrocytes, the major site of acetate consumption, convert this substrate to glutamine, which can be exported to GABA-ergic neurons, which convert this precursor to GABA, the major inhibitory neurotransmitter. The red lettering indicates pathways that are relatively more intense in ketosis, and the blue lettering indicates pathways that become relatively more attenuated.
